aurka
Xenopus laevis, PhosphoSitePlus regulatory sites

Protein type: EC 2.7.11.1; KINASE; Kinase, protein; Oncoprotein; Protein kinase, Other; Protein kinase, Ser/Thr (non-receptor)
UniProt: Q91820

Modified sites with a known effect (1):
- T295 phosphorylation: APSSRRTtLCGTLDY | domain Pkinase | function: enzymatic activity, induced | PMID 12422018
